A biochemical reaction

[Equation]
Spheroidenone + H2O <=> Hydroxyspheroidenone

[Compounds]
- H2O (C00001, H2O)
- Spheroidenone (C15903, C41H58O2)
- Hydroxyspheroidenone (C15905, C41H60O3)

[Substrate-product pairs]
- Spheroidenone / Hydroxyspheroidenone (RC00966)

[Pathways]
- Carotenoid biosynthesis (map00906)
- Metabolic pathways (map01100)
- Biosynthesis of secondary metabolites (map01110)

The reaction described above: lycopene hydro-lyase (1-hydroxy-1,2-dihydrolycopene-forming)
KEGG reaction R07539

[Enzymes]
- carotenoid 1,2-hydratase (EC 4.2.1.131)

[Orthologs]
- carotenoid 1,2-hydratase (crtC, K09844)

[Comment]
- hydroxyneurosporene dehydrogenase(crtC)
